An enzyme

This enzyme is Transferred to 3.6.3.8.
EC 3.6.1.38
Class: Hydrolases > Acting on acid anhydrides > In phosphorus-containing anhydrides

Comment
- Transferred entry: Ca2+-transporting ATPase. Now EC 3.6.3.8, Ca2+-transporting ATPase

History
- EC 3.6.1.38 created 1984, deleted 2000
